di-n-butyltin
Ovis aries, Comparative Toxicogenomics Database, MeSH C056189

Effects on cell and tissue processes:
- [di-n-butyltin co-treated with LHB protein] results in increased lipid droplet formation, in Ovary, Theca Cells (PMID 38630605)
